Hypothetical models of insulin-like and DA pathways in the control of diapause, longevity, and gonadal migration
Functional divergence of dafachronic acid pathways in the control of C. elegans development and lifespan. Kathleen J. Dumas, et al. Dev Biol. ;340(2):605-612. PMC4511482, F6

Hypothetical models of insulin-like and DA pathways in the control of diapause, longevity, and gonadal migration. A. HSD-1 and DAF-36 act in canonical DA biosynthetic pathways to promote reproductive development. B. HSD-1 does not participate in lifespan control by the germline pathway but promotes lifespan extension in animals with reduced insulin-like signaling. C. Regulation of gonadal migration does not require HSD-1.

Automatic matches of the figure's words to Caenorhabditis elegans gene names (unchecked): daf-2, daf-36, hsd-1, akt-1, daf-9, daf-16, daf-12
